solute carrier family 30 (zinc transporter), member 1
KEGG ortholog K14688
Symbol: SLC30A1, ZNT1

Pathways
- Mineral absorption (map04978)

Functional classification
- KEGG Orthology (KO) > Brite Hierarchies > Protein families: signaling and cellular processes > Transporters
- Transporters > Solute carrier family (SLC) > SLC30: Zinc efflux transporter

Genes in model organisms
- Homo sapiens (human): SLC30A1
- Mus musculus (house mouse): Slc30a1
- Drosophila melanogaster (fruit fly): ZnT63C
- Caenorhabditis elegans (nematode): cdf-1
- Saccharomyces cerevisiae (budding yeast): ZRC1, COT1
- Rattus norvegicus (rat): Slc30a1
- Danio rerio (zebrafish): slc30a1b, slc30a1a
- Schizosaccharomyces pombe (fission yeast): zhf1

Cross-references
- COG: COG1230
- GO: 0005385
- TC: 2.A.4.2

References
- Palmiter RD and Huang L. Efflux and compartmentalization of zinc by members of the SLC30 family of solute carriers. Pflugers Arch 447:744-51 (2004) doi:10.1007/s00424-003-1070-7
